JWS Online model jenkinson1


The SBML for this model was obtained from the BioModels database (BioModels ID: BIOMD0000000399) Biomodels notes: Figure 1 and S1 of the reference publication has been reproduced here. The inconsistency between the y-axis measure of the curation figure and that of the paper is due to the units. In the papers, ERK_PP concentration dynamics is measured in mol/m3 and as the number of molecules. The plot shows the dynamics of ERK_PP for different values of EGF ranging from 0.0625ng/mL to 50ng/mL. In the model, EGF is presented as the number of molecules. EGF=5962molecules correspond to 50ng/mL, 596.2molecules correspond to 5ng/mL, 49.62 correspond to .5ng/mL, 12.405molecules correspond to 0.125ng/mL and 6.2025molecules correspond to 0.0625ng/mL. The simulated was done using Copasi v4.7 (Build 34). JWS Online curation: This model was curated by reproducing Figures 1A and 1B.

Thermodynamically consistent model calibration in chemical kinetics.

  • Garrett Jenkinson
  • John Goutsias
BMC Syst Biol 2011; 5 (4): 64-338
Abstract
BACKGROUND: The dynamics of biochemical reaction systems are constrained by the fundamental laws of thermodynamics, which impose well-defined relationships among the reaction rate constants characterizing these systems. Constructing biochemical reaction systems from experimental observations often leads to parameter values that do not satisfy the necessary thermodynamic constraints. This can result in models that are not physically realizable and may lead to inaccurate, or even erroneous, descriptions of cellular function.
RESULTS: We introduce a thermodynamically consistent model calibration (TCMC) method that can be effectively used to provide thermodynamically feasible values for the parameters of an open biochemical reaction system. The proposed method formulates the model calibration problem as a constrained optimization problem that takes thermodynamic constraints (and, if desired, additional non-thermodynamic constraints) into account. By calculating thermodynamically feasible values for the kinetic parameters of a well-known model of the EGF/ERK signaling cascade, we demonstrate the qualitative and quantitative significance of imposing thermodynamic constraints on these parameters and the effectiveness of our method for accomplishing this important task. MATLAB software, using the Systems Biology Toolbox 2.1, can be accessed from http://www.cis.jhu.edu/~goutsias/CSS lab/software.html. An SBML file containing the thermodynamically feasible EGF/ERK signaling cascade model can be found in the BioModels database.
CONCLUSIONS: TCMC is a simple and flexible method for obtaining physically plausible values for the kinetic parameters of open biochemical reaction systems. It can be effectively used to recalculate a thermodynamically consistent set of parameter values for existing thermodynamically infeasible biochemical reaction models of cellular function as well as to estimate thermodynamically feasible values for the parameters of new models. Furthermore, TCMC can provide dimensionality reduction, better estimation performance, and lower computational complexity, and can help to alleviate the problem of data overfitting.

1.0 item
60.0 second
1e-12 litre
0.016666666666666666 second^(-1.0)
0.016666666666666666 item second^(-1.0)
0.016666666666666666 second^(-1.0) item^(-1.0)
1.6666666666666667e-14 litre item^(-1.0) second^(-1.0)
Compartments (id, dimensions, size)
c1 extracellular volume 3.0 1.0
c2 cytoplasm 3.0 1.0
c3 endosomal volume 3.0 0.0000043
Species (id, initial quantity, compartment)
EGF_EGFR_act t_EGF_EGFR* 0.0 c2 (cytoplasm)
ERK_PP t_ERK_PP 0.0 c2 (cytoplasm)
MEK_PP t_MEK_PP 0.0 c2 (cytoplasm)
Raf_act t_Raf* 0.0 c2 (cytoplasm)
Ras_GTP t_Ras_GTP 0.0 c2 (cytoplasm)
SHC_P_t t_SHC_P_t 0.0 c2 (cytoplasm)
x1 EGF 4962.0 c1 (extracellular volume)
x10 EGF-EGFRi 0.0 c2 (cytoplasm)
x11 EGF-EGFRi^2 0.0 c2 (cytoplasm)
x12 Prot 81000.0 c2 (cytoplasm)
x13 EGFideg 0.0 c3 (endosomal volume)
x14 GAP 12000.0 c2 (cytoplasm)
x15 EGF-EGFR*^2-GAP 0.0 c3 (endosomal volume)
x16 EGFi 0.0 c2 (cytoplasm)
x17 EGF-EGFRi*^2-GAP 0.0 c2 (cytoplasm)
x18 EGF-EGFRi*^2-GAP-Grb2 0.0 c2 (cytoplasm)
x19 EGF-EGFRi*^2-GAP-Grb2-Sos 0.0 c2 (cytoplasm)
x2 EGFR 50000.0 c1 (extracellular volume)
x20 EGF-EGFRi*^2-GAP-Grb2-Sos-Ras-GDP 0.0 c2 (cytoplasm)
x21 EGF-EGFRi*^2-GAP-Grb2-Sos-Ras-GTP 0.0 c2 (cytoplasm)
x22 Grb2 11000.0 c2 (cytoplasm)
x23 EGF-EGFR*^2-GAP-Grb2 0.0 c2 (cytoplasm)
x24 Sos 26300.0 c2 (cytoplasm)
x25 EGF-EGFR*^2-GAP-Grb2-Sos 0.0 c2 (cytoplasm)
x26 Ras-GDP 72000.0 c2 (cytoplasm)
x27 EGF-EGFR*^2-GAP-Grb2-Sos-Ras-GDP 0.0 c2 (cytoplasm)
x28 Ras-GTP 0.0 c2 (cytoplasm)
x29 EGF-EGFR*^2-GAP-Grb2-Sos-Ras-GTP 0.0 c2 (cytoplasm)
x3 EGF-EGFR 0.0 c2 (cytoplasm)
x30 Grb2-Sos 40000.0 c2 (cytoplasm)
x31 Shc 101000.0 c2 (cytoplasm)
x32 EGF-EGFR*^2-GAP-Shc 0.0 c2 (cytoplasm)
x33 EGF-EGFR*^2-GAP-Shc* 0.0 c2 (cytoplasm)
x34 EGF-EGFR*^2-GAP-Shc*-Grb2 0.0 c2 (cytoplasm)
x35 EGF-EGFR*^2-GAP-Shc*-Grb2-Sos 0.0 c2 (cytoplasm)
x36 EGF-EGFR*^2-GAP-Shc*-Grb2-Sos-Ras-GDP 0.0 c2 (cytoplasm)
x37 EGF-EGFR*^2-GAP-Shc*-Grb2-Sos-Ras-GTP 0.0 c2 (cytoplasm)
x38 Shc*-Grb2-Sos 0.0 c2 (cytoplasm)
x39 Shc*-Grb2 0.0 c2 (cytoplasm)
x4 EGF-EGFR^2 0.0 c2 (cytoplasm)
x40 Shc* 0.0 c2 (cytoplasm)
x41 Raf 40000.0 c2 (cytoplasm)
x42 Raf-Ras-GTP 0.0 c2 (cytoplasm)
x43 Ras-GTP* 0.0 c2 (cytoplasm)
x44 Phosphotase1 40000.0 c2 (cytoplasm)
x45 Raf* 0.0 c2 (cytoplasm)
x46 Raf*-P'ase 0.0 c2 (cytoplasm)
x47 MEK 22000000.0 c2 (cytoplasm)
x48 MEK-Raf* 0.0 c2 (cytoplasm)
x49 MEK-P 0.0 c2 (cytoplasm)
x5 EGF-EGFR*^2 0.0 c2 (cytoplasm)
x50 MEK-P-Raf* 0.0 c2 (cytoplasm)
x51 MEK-PP 0.0 c2 (cytoplasm)
x52 MEK-PP-P'ase2 0.0 c2 (cytoplasm)
x53 Phosphatase2 40000.0 c2 (cytoplasm)
x54 MEK-P-P'ase2 0.0 c2 (cytoplasm)
x55 ERK 21000000.0 c2 (cytoplasm)
x56 ERK-MEK-PP 0.0 c2 (cytoplasm)
x57 ERK-P 0.0 c2 (cytoplasm)
x58 ERK-P-MEK-PP 0.0 c2 (cytoplasm)
x59 ERK-PP 0.0 c2 (cytoplasm)
x6 EGFRi 0.0 c2 (cytoplasm)
x60 Phosphotase3 10000000.0 c2 (cytoplasm)
x61 ERK-PP-P'ase3 0.0 c2 (cytoplasm)
x62 ERK-P-P'ase3 0.0 c2 (cytoplasm)
x63 EGF-EGFRi*^2-GAP-Shc 0.0 c2 (cytoplasm)
x64 EGF-EGFRi*^2-GAP-Shc* 0.0 c2 (cytoplasm)
x65 EGF-EGFRi*^2-GAP-Shc*-Grb2 0.0 c2 (cytoplasm)
x66 EGF-EGFRi*^2-GAP-Shc*-Grb2-Sos 0.0 c2 (cytoplasm)
x67 EGF-EGFRi*^2-GAP-Shc*-Grb2-Sos-Ras-GDP 0.0 c2 (cytoplasm)
x68 EGF-EGFRi*^2-GAP-Shc*-Grb2-Sos-Ras-GTP 0.0 c2 (cytoplasm)
x69 Rasi-GTP 0.0 c2 (cytoplasm)
x7 EGF-EGFR*^2-GAP-Grb2-Prot 0.0 c2 (cytoplasm)
x70 Rafi-Rasi-GTP 0.0 c2 (cytoplasm)
x71 Rasi-GTP* 0.0 c2 (cytoplasm)
x72 Rafi* 0.0 c2 (cytoplasm)
x73 Rafi*-P'ase 0.0 c2 (cytoplasm)
x74 MEKi-Rafi* 0.0 c2 (cytoplasm)
x75 MEKi-P 0.0 c2 (cytoplasm)
x76 MEKi-P-Rafi* 0.0 c2 (cytoplasm)
x77 MEKi-PP 0.0 c2 (cytoplasm)
x78 MEKi-PP-P'ase2i 0.0 c2 (cytoplasm)
x79 MEKi-P-P'ase2i 0.0 c2 (cytoplasm)
x8 EGF-EGFRi*^2 0.0 c2 (cytoplasm)
x80 ERKi-MEKi-PP 0.0 c2 (cytoplasm)
x81 ERKi-P 0.0 c2 (cytoplasm)
x82 ERKi-P-MEKi-PP 0.0 c2 (cytoplasm)
x83 ERKi-PP 0.0 c2 (cytoplasm)
x84 ERKi-PP-P'ase3i 0.0 c2 (cytoplasm)
x85 ERKi-P-P'ase3i 0.0 c2 (cytoplasm)
x86 EGFRideg 0.0 c2 (cytoplasm)
x87 EGF-EGFRi*^2deg 0.0 c2 (cytoplasm)
x88 EGF-EGFR*^2-GAP-Grb2-Sos-Prot 0.0 c2 (cytoplasm)
x89 EGF-EGFR*^2-GAP-Grb2-Sos-Ras-GDP-Prot 0.0 c2 (cytoplasm)
x9 Proti 0.0 c2 (cytoplasm)
x90 EGF-EGFR*^2-GAP-Grb2-Sos-Ras-GTP-Prot 0.0 c2 (cytoplasm)
x91 EGF-EGFR*^2-GAP-Shc*-Grb2-Prot 0.0 c2 (cytoplasm)
x92 EGF-EGFR*^2-GAP-Shc*-Grb2-Sos-Prot 0.0 c2 (cytoplasm)
x93 EGF-EGFR*^2-GAP-Shc*-Grb2-Sos-Ras-GDP-Prot 0.0 c2 (cytoplasm)
x94 EGF-EGFR*^2-GAP-Shc*-Grb2-Sos-Ras-GTP-Prot 0.0 c2 (cytoplasm)

Reactions (id, equation, then rate law)
v1 v1 x1 + x2 = x3

k1 * x1 * x2 - kr1 * x3
v10 v10 x6 + x16 = x10

k10 * x6 * x16 - kr10 * x10
v100 v100 x60 + x81 = x85

k58 * x60 * x81 - kr58 * x85
v101 v101 x85 = x55 + x60

k59 * x85
v102 v102 x15 = x17

k6 * x15 - kr6 * x17
v103 v103 x32 = x63

k6 * x32 - kr6 * x63
v104 v104 x33 = x64

k6 * x33 - kr6 * x64
v105 v105 x25 = x19

k6 * x25 - kr6 * x19
v106 v106 x25 + x12 = x88

k4 * x25 * x12 - kr4 * x88
v107 v107 x88 = x9 + x19

k5 * x88
v108 v108 x27 = x20

k6 * x27 - kr6 * x20
v109 v109 x27 + x12 = x89

k4 * x27 * x12 - kr4 * x89
v11 v11 {2.0}x10 = x11

k2 * x10 * x10 - kr2 * x11
v110 v110 x89 = x9 + x20

k5 * x89
v111 v111 x29 = x21

k6 * x29 - kr6 * x21
v112 v112 x29 + x12 = x90

k4 * x29 * x12 - kr4 * x90
v113 v113 x90 = x9 + x21

k5 * x90
v114 v114 x34 = x65

k6 * x34 - kr6 * x65
v115 v115 x34 + x12 = x91

k4 * x34 * x12 - kr4 * x91
v116 v116 x91 = x9 + x65

k5 * x91
v117 v117 x35 = x66

k6 * x35 - kr6 * x66
v118 v118 x35 + x12 = x92

k4 * x35 * x12 - kr4 * x92
v119 v119 x92 = x9 + x66

k5 * x92
v12 v12 x11 = x8

k3 * x11 - kr3 * x8
v120 v120 x36 = x67

k6 * x36 - kr6 * x67
v121 v121 x36 + x12 = x93

k4 * x36 * x12 - kr4 * x93
v122 v122 x93 = x9 + x67

k5 * x93
v123 v123 x37 = x68

k6 * x37 - kr6 * x68
v124 v124 x37 + x12 = x94

k4 * x37 * x12 - kr4 * x94
v125 v125 x94 = x68 + x9

k5 * x94
v13 v13 ∅ > x2

k13
v14 v14 x8 + x14 = x17

k14 * x8 * x14 - kr14 * x17
v15 v15 x9 > x12

k15 * x9
v16 v16 x22 + x15 = x23

k16 * x22 * x15 - kr16 * x23
v17 v17 x24 + x23 = x25

k17 * x24 * x23 - kr17 * x25
v18 v18 x26 + x25 = x27

k18 * x26 * x25 - kr18 * x27
v19 v19 x27 = x28 + x25

k19 * x27 - kr19 * x28 * x25
v2 v2 {2.0}x3 = x4

k2 * x3 * x3 - kr2 * x4
v20 v20 x25 + x43 = x29

k20 * x25 * x43 - kr20 * x29
v21 v21 x29 = x25 + x26

k21 * x29 - kr21 * x25 * x26
v22 v22 x31 + x15 = x32

k22 * x31 * x15 - kr22 * x32
v23 v23 x32 = x33

k23 * x32 - kr23 * x33
v24 v24 x22 + x33 = x34

k24 * x22 * x33 - kr24 * x34
v25 v25 x24 + x34 = x35

k25 * x24 * x34 - kr25 * x35
v26 v26 x26 + x35 = x36

k18 * x26 * x35 - kr18 * x36
v27 v27 x36 = x35 + x28

k19 * x36 - kr19 * x35 * x28
v28 v28 x28 + x41 = x42

k28 * x28 * x41 - kr28 * x42
v29 v29 x42 = x43 + x45

k29 * x42 - kr29 * x43 * x45
v3 v3 x4 = x5

k3 * x4 - kr3 * x5
v30 v30 x35 + x43 = x37

k20 * x35 * x43 - kr20 * x37
v31 v31 x37 = x35 + x26

k21 * x37 - kr21 * x35 * x26
v32 v32 x35 = x15 + x38

k32 * x35 - kr32 * x15 * x38
v33 v33 x38 = x40 + x30

k33 * x38 - kr33 * x40 * x30
v34 v34 x25 = x15 + x30

k34 * x25 - kr34 * x15 * x30
v35 v35 x30 = x24 + x22

k35 * x30 - kr35 * x24 * x22
v36 v36 x40 > x31

Vm36 * x40 / (Km36 + x40)
v37 v37 x33 = x15 + x40

k37 * x33 - kr37 * x15 * x40
v38 v38 x22 + x40 = x39

k24 * x22 * x40 - kr24 * x39
v39 v39 x34 = x15 + x39

k37 * x34 - kr37 * x15 * x39
v4 v4 x23 + x12 = x7

k4 * x23 * x12 - kr4 * x7
v40 v40 x24 + x39 = x38

k40 * x24 * x39 - kr40 * x38
v41 v41 x30 + x33 = x35

k41 * x30 * x33 - kr41 * x35
v42 v42 x44 + x45 = x46

k42 * x44 * x45 - kr42 * x46
v43 v43 x46 = x41 + x44

k43 * x46
v44 v44 x47 + x45 = x48

k44 * x47 * x45 - kr44 * x48
v45 v45 x48 = x49 + x45

k45 * x48
v46 v46 x49 + x45 = x50

k44 * x49 * x45 - kr44 * x50
v47 v47 x50 = x51 + x45

k47 * x50
v48 v48 x51 + x53 = x52

k48 * x51 * x53 - kr48 * x52
v49 v49 x52 = x49 + x53

k49 * x52
v5 v5 x7 = x18 + x9

k5 * x7
v50 v50 x53 + x49 = x54

k50 * x53 * x49 - kr50 * x54
v51 v51 x54 = x47 + x53

k49 * x54
v52 v52 x55 + x51 = x56

k52 * x55 * x51 - kr52 * x56
v53 v53 x56 = x51 + x57

k53 * x56
v54 v54 x51 + x57 = x58

k52 * x51 * x57 - kr52 * x58
v55 v55 x58 = x59 + x51

k55 * x58
v56 v56 x59 + x60 = x61

k56 * x59 * x60 - kr56 * x61
v57 v57 x61 = x57 + x60

k57 * x61
v58 v58 x60 + x57 = x62

k58 * x60 * x57 - kr58 * x62
v59 v59 x62 = x55 + x60

k59 * x62
v6 v6 x2 = x6

k6 * x2 - kr6 * x6
v60 v60 x6 > x86

k60 * x6
v61 v61 x16 > x13

k61 * x16
v62 v62 x8 > x87

k60 * x8
v63 v63 x17 + x22 = x18

k16 * x17 * x22 - kr16 * x18
v64 v64 x24 + x18 = x19

k17 * x24 * x18 - kr17 * x19
v65 v65 x26 + x19 = x20

k18 * x26 * x19 - kr18 * x20
v66 v66 x20 = x69 + x19

k19 * x20 - kr19 * x69 * x19
v67 v67 x71 + x19 = x21

k20 * x71 * x19 - kr20 * x21
v68 v68 x21 = x19 + x26

k21 * x21 - kr21 * x19 * x26
v69 v69 x31 + x17 = x63

k22 * x31 * x17 - kr22 * x63
v7 v7 x5 > x8

k7 * x5
v70 v70 x63 = x64

k23 * x63 - kr23 * x64
v71 v71 x22 + x64 = x65

k24 * x22 * x64 - kr24 * x65
v72 v72 x24 + x65 = x66

k25 * x24 * x65 - kr25 * x66
v73 v73 x26 + x66 = x67

k18 * x26 * x66 - kr18 * x67
v74 v74 x67 = x66 + x69

k19 * x67 - kr19 * x66 * x69
v75 v75 x69 + x41 = x70

k28 * x69 * x41 - kr28 * x70
v76 v76 x70 = x71 + x72

k29 * x70 - kr29 * x71 * x72
v77 v77 x71 + x66 = x68

k20 * x71 * x66 - kr20 * x68
v78 v78 x68 = x66 + x26

k21 * x68 - kr21 * x66 * x26
v79 v79 x66 = x17 + x38

k32 * x66 - kr32 * x17 * x38
v8 v8 x5 + x14 = x15

k8 * x5 * x14 - kr8 * x15
v80 v80 x19 = x17 + x30

k34 * x19 - kr34 * x17 * x30
v81 v81 x64 = x17 + x40

k37 * x64 - kr37 * x17 * x40
v82 v82 x65 = x17 + x39

k37 * x65 - kr37 * x17 * x39
v83 v83 x30 + x64 = x66

k41 * x30 * x64 - kr41 * x66
v84 v84 x44 + x72 = x73

k42 * x44 * x72 - kr42 * x73
v85 v85 x73 = x41 + x44

k43 * x73
v86 v86 x47 + x72 = x74

k44 * x47 * x72 - kr44 * x74
v87 v87 x74 = x75 + x72

k45 * x74
v88 v88 x72 + x75 = x76

k44 * x72 * x75 - kr44 * x76
v89 v89 x76 = x72 + x77

k47 * x76
v9 v9 x23 > x18

k7 * x23
v90 v90 x77 + x53 = x78

k48 * x77 * x53 - kr48 * x78
v91 v91 x78 = x75 + x53

k49 * x78
v92 v92 x53 + x75 = x79

k50 * x53 * x75 - kr50 * x79
v93 v93 x79 = x47 + x53

k49 * x79
v94 v94 x55 + x77 = x80

k52 * x55 * x77 - kr52 * x80
v95 v95 x80 = x81 + x77

k53 * x80
v96 v96 x77 + x81 = x82

k52 * x77 * x81 - kr52 * x82
v97 v97 x82 = x83 + x77

k55 * x82
v98 v98 x83 + x60 = x84

k56 * x83 * x60 - kr56 * x84
v99 v99 x84 = x81 + x60

k57 * x84

Global parameters

Id Value
C 0.0
Km36 771977800000000.0
RT 50000.0
Vm36 615.0325
k1 0.002372521
k10 3803.728
k11 0.000480156
k12 31.71871
k13 0.4545611
k14 0.0000006370566
k15 46468.78
k16 0.0004021305
k17 0.0003099213
k18 0.004463938
k19 349.772
k2 0.000480156
k20 0.0000517656
k21 0.4722901
k22 0.0001445554
k23 420.3359
k24 0.007178843
k25 0.0006871213
k28 0.000009826084
k29 931.1092
k3 31.71871
k32 14.19908
k33 10.96212
k34 0.2467995
k35 1.836058
k37 29.34687
k4 0.00003047285
k40 0.00007409959
k41 0.001522817
k42 0.009688174
k43 51.60945
k44 0.001406622
k45 6340.081
k47 1632.425
k48 0.0006874119
k49 10.73099
k5 0.0
k50 0.0005464454
k52 0.003826571
k53 62181.84
k55 1120.398
k56 0.004700229
k57 19.75184
k58 0.0001714511
k59 6.409354
k6 0.0004123214
k60 0.08693199
k61 0.006499143
k7 0.003011324
k8 0.0005174108
kr1 0.1146248
kr10 171.6947
kr11 0.5100538
kr12 2.220991
kr14 196.6479
kr16 0.4509308
kr17 2.524092
kr18 11.1361
kr19 0.00000584737
kr2 0.5100538
kr20 12.816
kr21 0.00001714441
kr22 0.6220457
kr23 17.39321
kr24 563.2135
kr25 1.218132
kr28 0.9683624
kr29 0.0001096614
kr3 2.220991
kr32 0.0000554527
kr33 0.00001788597
kr34 0.0001283286
kr35 0.0003866434
kr37 0.000005477036
kr4 0.1230832
kr40 2.748877
kr41 44.60169
kr42 1.870396
kr44 0.5985189
kr48 1489.015
kr50 9.954943
kr52 19.85279
kr56 1.229629
kr58 0.1138168
kr6 0.294324
kr8 0.9058936

Local parameters

Id Value Reaction

Assignment rules

k5 = piecewise(1.55, lt((RT / (kr1 / (k1 * x1) + 1.0)), 3100.0), 0.2, gt((RT / (kr1 / (k1 * x1) + 1.0)), 100000.0), (RT / (kr1 / (k1 * x1) + 1.0)) * -1.350000e-05 + 1.55)
C = RT / (kr1 / (k1 * x1) + 1.0)
EGF_EGFR_act = x5 + x7 + x15 + x23 + x25 + x27 + x29 + x32 + x33 + x34 + x35 + x36 + x37 + x88 + x89 + x90 + x91 + x92 + x93 + x94 + x8 + x11 + x17 + x18 + x19 + x20 + x21 + x63 + x64 + x65 + x66 + x67 + x68
SHC_P_t = x33 + x34 + x35 + x36 + x37 + x38 + x39 + x40 + x91 + x92 + x93 + x94 + x64 + x65 + x66 + x67 + x68
Raf_act = x45 + x46 + x48 + x50 + x72 + x73 + x74 + x76
ERK_PP = x59 + x83
MEK_PP = x51 + x77
Ras_GTP = x42 + x28 + x70 + x69

Rate rules

Algebraic rules

Trigger Assignments